Thiamine diphosphate biosynthesis in Archaeoglobus fulgidus (strain ATCC 49558 / DSM 4304 / JCM 9628 / NBRC 100126 / VC-16)

Class: Cofactor biosynthesis

Member: Thiamine thiazole synthase, gene thi4 (AF_0702), UniProt O29556, EC 2.4.2.59
  hydrogen sulfide + glycine + NAD(+) = ADP-5-ethyl-4-methylthiazole-2-carboxylate + nicotinamide + 3 H2O + H(+) [RHEA:55704]
  Cofactors: Fe(2+)
  Function: Involved in the biosynthesis of the thiazole moiety of thiamine. Catalyzes the conversion of NAD and glycine to adenosine diphosphate 5-(2-hydroxyethyl)-4-methylthiazole-2-carboxylate (ADT), an adenylated thiazole intermediate, using free sulfide as a source of sulfur.
  Evidence for the pathway: by sequence model
Member: Phosphomethylpyrimidine synthase, gene thiC (AF_2412), UniProt O30259, EC 4.1.99.17
  5-amino-1-(5-phospho-beta-D-ribosyl)imidazole + S-adenosyl-L-methionine = 4-amino-2-methyl-5-(phosphooxymethyl)pyrimidine + CO + 5'-deoxyadenosine + formate + L-methionine + 3 H(+) [RHEA:24840]
  Cofactors: [4Fe-4S] cluster
  Function: Catalyzes the synthesis of the hydroxymethylpyrimidine phosphate (HMP-P) moiety of thiamine from aminoimidazole ribotide (AIR) in a radical S-adenosyl-L-methionine (SAM)-dependent reaction.
  Evidence for the pathway: by sequence model
Member: Probable tRNA sulfurtransferase, gene thiI (AF_0879), UniProt O29382, EC 2.8.1.4
  [ThiI sulfur-carrier protein]-S-sulfanyl-L-cysteine + a uridine in tRNA + 2 reduced [2Fe-2S]-[ferredoxin] + ATP + H(+) = [ThiI sulfur-carrier protein]-L-cysteine + a 4-thiouridine in tRNA + 2 oxidized [2Fe-2S]-[ferredoxin] + AMP + diphosphate [RHEA:24176]
  [ThiS sulfur-carrier protein]-C-terminal Gly-Gly-AMP + S-sulfanyl-L-cysteinyl-[cysteine desulfurase] + AH2 = [ThiS sulfur-carrier protein]-C-terminal-Gly-aminoethanethioate + L-cysteinyl-[cysteine desulfurase] + A + AMP + 2 H(+) [RHEA:43340]
  Location: Cytoplasm
  Function: Catalyzes the ATP-dependent transfer of a sulfur to tRNA to produce 4-thiouridine in position 8 of tRNAs, which functions as a near-UV photosensor. Also catalyzes the transfer of sulfur to the sulfur carrier protein ThiS, forming ThiS-thiocarboxylate. This is a step in the synthesis of thiazole, in the thiamine biosynthesis pathway. The sulfur is donated as persulfide by IscS.
  Evidence for the pathway: by sequence model

Sub-pathway: 4-methyl-5-(2-phosphoethyl)-thiazole from 5-(2-hydroxyethyl)-4-methylthiazole
Step 1 of 1: Hydroxyethylthiazole kinase, gene thiM (AF_2075), UniProt O28204, EC 2.7.1.50
  5-(2-hydroxyethyl)-4-methylthiazole + ATP = 4-methyl-5-(2-phosphooxyethyl)-thiazole + ADP + H(+) [RHEA:24212]
  Cofactors: Mg(2+)
  Function: Catalyzes the phosphorylation of the hydroxyl group of 4-methyl-5-beta-hydroxyethylthiazole (THZ).
  Evidence for the pathway: by sequence model

Sub-pathway: thiamine phosphate from 4-amino-2-methyl-5-diphosphomethylpyrimidine and 4-methyl-5-(2-phosphoethyl)-thiazole
Step 1 of 1: Thiamine-phosphate synthase, gene thiE (AF_2074), UniProt O28205, EC 2.5.1.3
  2-[(2R,5Z)-2-carboxy-4-methylthiazol-5(2H)-ylidene]ethyl phosphate + 4-amino-2-methyl-5-(diphosphooxymethyl)pyrimidine + 2 H(+) = thiamine phosphate + CO2 + diphosphate [RHEA:47844]
  2-(2-carboxy-4-methylthiazol-5-yl)ethyl phosphate + 4-amino-2-methyl-5-(diphosphooxymethyl)pyrimidine + 2 H(+) = thiamine phosphate + CO2 + diphosphate [RHEA:47848]
  4-methyl-5-(2-phosphooxyethyl)-thiazole + 4-amino-2-methyl-5-(diphosphooxymethyl)pyrimidine + H(+) = thiamine phosphate + diphosphate [RHEA:22328]
  Cofactors: Mg(2+)
  Function: Condenses 4-methyl-5-(beta-hydroxyethyl)thiazole monophosphate (THZ-P) and 2-methyl-4-amino-5-hydroxymethyl pyrimidine pyrophosphate (HMP-PP) to form thiamine monophosphate (TMP).
  Evidence for the pathway: by sequence model

Sub-pathway: thiamine diphosphate from thiamine phosphate
Step 1 of 1: Thiamine-monophosphate kinase, gene thiL (AF_0733), UniProt O29525, EC 2.7.4.16
  thiamine phosphate + ATP = thiamine diphosphate + ADP [RHEA:15913]
  Function: Catalyzes the ATP-dependent phosphorylation of thiamine-monophosphate (TMP) to form thiamine-pyrophosphate (TPP), the active form of vitamin B1.
  Evidence for the pathway: by sequence model
